# Pgrmc2, progesterone receptor membrane component 2 (Mus musculus)

Lipid-related gene in the LIPID MAPS Proteome Database (LMP002582). Gene ID 70804. UniProt Q80UU9.

Synonyms: 4631434O19Rik; 5730409G06Rik; DG6; PMBP
Alternate names: membrane-associated progesterone receptor component 2; progesterone membrane binding protein
Map Location: 3 3 C
Function: Receptor for steroids. {ECO:0000305}.
Similarity: Belongs to the cytochrome b5 family. MAPR subfamily. {ECO:0000305}.
Similarity: Contains 1 cytochrome b5 heme-binding domain. {ECO:0000305}.
Subcellular Location: Membrane {ECO:0000305}; Single-pass membrane protein {ECO:0000305}.
GO function: heme binding (IEA); steroid binding (IEA)
GO component: integral component of membrane (IEA)
Domains: Cytochrome b5-like heme/steroid binding domain